Reaction: H(+) + O2 + NADPH + lidocaine = NADP(+) + 3-Hydroxylidocaine + H2O
Mass and charge balanced.

The same reaction in each source database:
- BiGG: H2O H2O + Nicotinamide adenine dinucleotide phosphate + 3-Hydroxylidocaine = H+ + Nicotinamide adenine dinucleotide phosphate - reduced + O2 O2 + Lidocaine
- KEGG: Lidocaine + NADPH + Oxygen + H+ <=> 3-Hydroxylidocaine + NADP+ + H2O
- ModelSEED: NADPH + O2 + H+ + Lidocaine = H2O + NADP + 3-Hydroxylidocaine

Names: Lidocaine monooxygenase; R08294; unspecific monooxygenase
EC numbers: 1.14.13.-; 1.14.14.-; 1.14.14.1 (unspecific monooxygenase)
Source identifiers: BiGG LIDOMO, KEGG R08294, ModelSEED rxn11822
MetaNetX MNXR101068
